Automatic matches of the figure's words to Homo sapiens gene names (unchecked): FOXD1-AS1, NEAT1, MALAT1, PTEN, LINC01559, MTOR

Caption: A simplified representation of the phosphoinositide 3-kinase/Akt/mammalian target of the rapamycin (PI3K/Akt/mTOR) signalling pathway and the involvement of long non-coding RNA (lncRNA)
Paper: Non-Coding RNA as Biomarkers and Their Role in the Pathogenesis of Gastric Cancer—A Narrative Review. Estera Bakinowska, et al. Int J Mol Sci. 2024 May;25(10). PMC11121563, F3
Pathway figure: Non-Coding RNA as Biomarkers and Their Role in the Pathogenesis of Gastric Cancer—A Narrative Review
